MNXR162469: reaction in the MetaNetX namespace

Reaction: urate (MNXM1105965) + monodehydro-L-ascorbate radical (MNXM1106976) = urate radical (MNXM162033) + L-ascorbate (MNXM727871)
Not balanced or not checked.

The same reaction in each source database:
- BiGG RE2605C: Urate C5H4N4O3 + Monodehydroascorbate = L-Ascorbate + Urate Radical
